Polystyrenes
Danio rerio, Comparative Toxicogenomics Database, MeSH D011137

Polystyrenes results in increased expression of mRNA:
- casp3b, gadd45ba, gstp1.2, ptgs2a, tnfa, tp53 (PMID 34126101)
- mbpa (PMID 28793400)

Polystyrenes results in decreased expression of mRNA:
- ache, cat, gpx1a, sod1 (PMID 34126101)

Polystyrenes results in decreased activity of protein:
- ache (PMID 28793400)
- cat (PMID 34126101)

Interactions in context:
- [[Polystyrenes results in increased abundance of Microplastics] co-treated with [Cadmium Chloride results in increased abundance of Cadmium]] results in decreased expression of BCL2 mRNA (PMID 34968615)
- [Polystyrenes results in increased abundance of Microplastics] which results in decreased expression of BCL2 mRNA (PMID 34968615)
- [[Polystyrenes results in increased abundance of Microplastics] co-treated with [Cadmium Chloride results in increased abundance of Cadmium]] results in increased activity of CASP3A protein (PMID 34968615)
- [[Polystyrenes results in increased abundance of Microplastics] co-treated with [Cadmium Chloride results in increased abundance of Cadmium]] results in increased activity of CASP8 protein (PMID 34968615)
- [[Polystyrenes results in increased abundance of Microplastics] co-treated with [Cadmium Chloride results in increased abundance of Cadmium]] results in increased expression of CASP8 mRNA (PMID 34968615)
- [Polystyrenes results in increased abundance of Microplastics] which results in increased expression of CASP8 mRNA (PMID 34968615)
- [[Polystyrenes results in increased abundance of Microplastics] co-treated with [Cadmium Chloride results in increased abundance of Cadmium]] results in increased activity of CASP9 protein (PMID 34968615)
- [[Polystyrenes results in increased abundance of Microplastics] co-treated with [Cadmium Chloride results in increased abundance of Cadmium]] results in increased expression of CASP9 mRNA (PMID 34968615)
- [Polystyrenes results in increased abundance of Microplastics] which results in increased activity of CASP9 protein (PMID 34968615)
- [Polystyrenes results in increased abundance of Microplastics] which results in increased expression of CASP9 mRNA (PMID 34968615)
- [[Polystyrenes results in increased abundance of Microplastics analog] which co-treated with Arsenic] results in increased expression of CAT mRNA (PMID 39603049)
- [[Polystyrenes results in increased abundance of Microplastics] co-treated with [Cadmium Chloride results in increased abundance of Cadmium]] results in decreased activity of CAT protein (PMID 34968615)
- [Polystyrenes co-treated with homosalate] results in increased expression of CYP17A2 mRNA (PMID 38381479)
- [Polystyrenes co-treated with homosalate] results in increased expression of ESR2B mRNA (PMID 38381479)
- Polystyrenes inhibits the reaction [homosalate results in increased expression of FSHB protein] (PMID 38381479)
- [[Polystyrenes results in increased abundance of Microplastics] co-treated with [Cadmium Chloride results in increased abundance of Cadmium]] results in decreased expression of GHRA mRNA (PMID 34968615)
- [Polystyrenes results in increased abundance of Microplastics] which results in decreased expression of GHRA mRNA (PMID 34968615)
- [[Polystyrenes results in increased abundance of Microplastics analog] which co-treated with Arsenic] results in increased expression of GPX1A mRNA (PMID 39603049)
- [Polystyrenes co-treated with homosalate] results in increased expression of HSD17B1 mRNA (PMID 38381479)
- [[Polystyrenes results in increased abundance of Microplastics] co-treated with [Cadmium Chloride results in increased abundance of Cadmium]] results in increased expression of HSP70 mRNA (PMID 34968615)
- [Polystyrenes results in increased abundance of Microplastics] which results in increased expression of HSP70 mRNA (PMID 34968615)
- [Polystyrenes results in increased abundance of Microplastics analog] promotes the reaction [[sodium arsenite results in increased abundance of Arsenic] which results in increased expression of HTR1AA mRNA] (PMID 38135083)
- [Polystyrenes results in increased abundance of Microplastics analog] promotes the reaction [[sodium arsenite results in increased abundance of Arsenic] which results in increased expression of HTR1AB mRNA] (PMID 38135083)
- [Polystyrenes results in increased abundance of Microplastics analog] promotes the reaction [[sodium arsenite results in increased abundance of Arsenic] which results in decreased expression of HTR1B mRNA] (PMID 38135083)
- [Polystyrenes results in increased abundance of Microplastics analog] which results in decreased expression of HTR1B mRNA (PMID 38135083)
- [sodium arsenite results in increased abundance of Arsenic] promotes the reaction [[Polystyrenes results in increased abundance of Microplastics analog] which results in decreased expression of HTR1B mRNA] (PMID 38135083)
- [Polystyrenes results in increased abundance of Microplastics analog] promotes the reaction [[sodium arsenite results in increased abundance of Arsenic] which results in increased expression of HTR2C mRNA] (PMID 38135083)
- [Polystyrenes results in increased abundance of Microplastics analog] which results in increased expression of HTR2C mRNA (PMID 38135083)
- [sodium arsenite results in increased abundance of Arsenic] promotes the reaction [[Polystyrenes results in increased abundance of Microplastics analog] which results in increased expression of HTR2C mRNA] (PMID 38135083)
- [[sodium arsenite results in increased abundance of Arsenic] co-treated with [Polystyrenes results in increased abundance of Microplastics analog]] results in decreased expression of HTR4 mRNA (PMID 38135083)
- [[Polystyrenes results in increased abundance of Microplastics] co-treated with [Cadmium Chloride results in increased abundance of Cadmium]] results in decreased expression of IGF1 mRNA (PMID 34968615)
- [Polystyrenes results in increased abundance of Microplastics] which results in decreased expression of IGF1 mRNA (PMID 34968615)
- [[Polystyrenes results in increased abundance of Microplastics] co-treated with [Cadmium Chloride results in increased abundance of Cadmium]] results in decreased expression of IGF1RA mRNA (PMID 34968615)
- [Polystyrenes results in increased abundance of Microplastics] which results in decreased expression of IGF1RA mRNA (PMID 34968615)
- [[Polystyrenes results in increased abundance of Microplastics] co-treated with [Cadmium Chloride results in increased abundance of Cadmium]] results in decreased expression of IGF1RB mRNA (PMID 34968615)
- [[Polystyrenes results in increased abundance of Microplastics] co-treated with [Cadmium Chloride results in increased abundance of Cadmium]] results in increased expression of IGFBP1A mRNA (PMID 34968615)
- [Polystyrenes results in increased abundance of Microplastics] which results in increased expression of IGFBP1A mRNA (PMID 34968615)
- [[Polystyrenes results in increased abundance of Microplastics] co-treated with [Cadmium Chloride results in increased abundance of Cadmium]] results in decreased expression of IGFBP2B mRNA (PMID 34968615)
- [Polystyrenes results in increased abundance of Microplastics] which results in decreased expression of IGFBP2B mRNA (PMID 34968615)
- [[Polystyrenes results in increased abundance of Microplastics] co-treated with [Cadmium Chloride results in increased abundance of Cadmium]] results in decreased expression of IGFBP5A mRNA (PMID 34968615)
- [[Polystyrenes results in increased abundance of Microplastics] co-treated with [Cadmium Chloride results in increased abundance of Cadmium]] results in decreased expression of IGFBP6A mRNA (PMID 34968615)
- [Polystyrenes results in increased abundance of Microplastics] which results in decreased expression of IGFBP6A mRNA (PMID 34968615)
- [[Polystyrenes results in increased abundance of Microplastics] co-treated with [Cadmium Chloride results in increased abundance of Cadmium]] results in decreased expression of IGFBP6B mRNA (PMID 34968615)
- [Polystyrenes results in increased abundance of Microplastics] which results in decreased expression of IGFBP6B mRNA (PMID 34968615)
- [[Polystyrenes results in increased abundance of Microplastics] co-treated with [Cadmium Chloride results in increased abundance of Cadmium]] results in increased expression of KEAP1B mRNA (PMID 34968615)
- Polystyrenes inhibits the reaction [homosalate results in increased expression of LHB protein] (PMID 38381479)
- [bisphenol A co-treated with Polystyrenes] results in increased expression of MANF mRNA (PMID 28793400)
- [Polystyrenes results in increased abundance of Microplastics analog] promotes the reaction [[sodium arsenite results in increased abundance of Arsenic] which results in decreased activity of MAO protein] (PMID 38135083)
- [Polystyrenes results in increased abundance of Microplastics analog] promotes the reaction [[sodium arsenite results in increased abundance of Arsenic] which results in decreased expression of MAO mRNA] (PMID 38135083)
- [Polystyrenes results in increased abundance of Microplastics analog] which results in decreased expression of MAO mRNA (PMID 38135083)
- [sodium arsenite results in increased abundance of Arsenic] promotes the reaction [[Polystyrenes results in increased abundance of Microplastics analog] which results in decreased expression of MAO mRNA] (PMID 38135083)
- [bisphenol A co-treated with Polystyrenes] results in increased expression of MBPA mRNA (PMID 28793400)
- [[Polystyrenes results in increased abundance of Microplastics] co-treated with [Cadmium Chloride results in increased abundance of Cadmium]] results in increased expression of MT2 mRNA (PMID 34968615)
- [Polystyrenes results in increased abundance of Microplastics] which results in increased expression of MT2 mRNA (PMID 34968615)
- [[Polystyrenes results in increased abundance of Microplastics] co-treated with [Cadmium Chloride results in increased abundance of Cadmium]] results in increased expression of NFE2L2A mRNA (PMID 34968615)
- [Polystyrenes results in increased abundance of Microplastics] which results in increased expression of NFE2L2A mRNA (PMID 34968615)
- [[Polystyrenes results in increased abundance of Microplastics analog] which co-treated with Arsenic] results in increased expression of SOD1 mRNA (PMID 39603049)
- [[Polystyrenes results in increased abundance of Microplastics] co-treated with [Cadmium Chloride results in increased abundance of Cadmium]] results in increased expression of SOD1 mRNA (PMID 34968615)
- [Polystyrenes results in increased abundance of Microplastics] which results in increased expression of SOD1 mRNA (PMID 34968615)
- [Polystyrenes results in increased abundance of Microplastics analog] promotes the reaction [Arsenic results in increased expression of SOD2 mRNA] (PMID 39603049)
- [[Polystyrenes results in increased abundance of Microplastics] co-treated with [Cadmium Chloride results in increased abundance of Cadmium]] results in decreased activity of SOD2 protein (PMID 34968615)
- [Polystyrenes results in increased abundance of Microplastics analog] promotes the reaction [[sodium arsenite results in increased abundance of Arsenic] which results in decreased expression of TPH1A mRNA] (PMID 38135083)
- [Polystyrenes results in increased abundance of Microplastics analog] which results in decreased expression of TPH1A mRNA (PMID 38135083)
- [sodium arsenite results in increased abundance of Arsenic] promotes the reaction [[Polystyrenes results in increased abundance of Microplastics analog] which results in decreased expression of TPH1A mRNA] (PMID 38135083)
- [Polystyrenes results in increased abundance of Microplastics analog] promotes the reaction [[sodium arsenite results in increased abundance of Arsenic] which results in decreased expression of TPH1B mRNA] (PMID 38135083)
- [Polystyrenes results in increased abundance of Microplastics analog] which results in decreased expression of TPH1B mRNA (PMID 38135083)
- [sodium arsenite results in increased abundance of Arsenic] promotes the reaction [[Polystyrenes results in increased abundance of Microplastics analog] which results in decreased expression of TPH1B mRNA] (PMID 38135083)
- [Polystyrenes results in increased abundance of Microplastics analog] promotes the reaction [[sodium arsenite results in increased abundance of Arsenic] which results in decreased expression of TPH2 mRNA] (PMID 38135083)
- [Polystyrenes results in increased abundance of Microplastics analog] which results in decreased expression of TPH2 mRNA (PMID 38135083)
- [sodium arsenite results in increased abundance of Arsenic] promotes the reaction [[Polystyrenes results in increased abundance of Microplastics analog] which results in decreased expression of TPH2 mRNA] (PMID 38135083)
- [bisphenol A co-treated with Polystyrenes] results in increased expression of TUBA1B mRNA (PMID 28793400)
- [Polystyrenes co-treated with homosalate] results in increased expression of VTG1 mRNA (PMID 38381479)
- [Polystyrenes co-treated with homosalate] results in increased expression of VTG2 mRNA (PMID 38381479)

Effects on cell and tissue processes:
- Polystyrenes results in decreased alkaline phosphatase activity, in Gills (PMID 34126101)
- [Cadmium Chloride results in increased abundance of Cadmium] promotes the reaction [[Polystyrenes results in increased abundance of Microplastics] which results in decreased antioxidant activity], in Embryo, Nonmammalian (PMID 34968615)
- [Polystyrenes results in increased abundance of Microplastics] which results in decreased antioxidant activity, in Embryo, Nonmammalian (PMID 34968615)
- Polystyrenes results in increased apoptotic process, in Brain (PMID 31862285)
- Polystyrenes results in increased cellular response to DNA damage stimulus, in Brain (PMID 31862285)
- [Polystyrenes results in increased abundance of Microplastics analog] promotes the reaction [[[sodium arsenite results in increased abundance of Arsenic] which results in increased detection of oxidative stress] which results in increased abundance of Reactive Oxygen Species], in Intestines (PMID 38135083)
- [Polystyrenes results in increased abundance of Microplastics analog] which results in increased detection of oxidative stress, in Intestines (PMID 38135083)
- [[Polystyrenes results in increased abundance of Microplastics analog] which results in increased detection of oxidative stress] which results in decreased abundance of Glutathione, in Intestines (PMID 38135083)
- [[Polystyrenes results in increased abundance of Microplastics analog] which results in increased detection of oxidative stress] which results in increased abundance of Reactive Oxygen Species, in Intestines (PMID 38135083)
- [[sodium arsenite results in increased abundance of Arsenic] co-treated with [Polystyrenes results in increased abundance of Microplastics analog]] results in increased detection of oxidative stress, in Intestines (PMID 38135083)
- [[[sodium arsenite results in increased abundance of Arsenic] co-treated with [Polystyrenes results in increased abundance of Microplastics analog]] results in increased detection of oxidative stress] which results in decreased abundance of Glutathione, in Intestines (PMID 38135083)
- [[[sodium arsenite results in increased abundance of Arsenic] co-treated with [Polystyrenes results in increased abundance of Microplastics analog]] results in increased detection of oxidative stress] which results in increased abundance of Malondialdehyde, in Intestines (PMID 38135083)
- [sodium arsenite results in increased abundance of Arsenic] promotes the reaction [[[Polystyrenes results in increased abundance of Microplastics analog] which results in increased detection of oxidative stress] which results in increased abundance of Reactive Oxygen Species], in Intestines (PMID 38135083)
- [bisphenol A co-treated with Polystyrenes] results in increased dopamine biosynthetic process, in Head (PMID 28793400)
- Polystyrenes affects the reaction [homosalate affects estradiol secretion], in Blood, Serum (PMID 38381479)
- [Polystyrenes results in increased abundance of Microplastics analog] inhibits the reaction [[Arsenic affects fatty acid metabolic process] which results in increased abundance of alpha-Linolenic Acid], in Intestines (PMID 39603049)
- [Polystyrenes results in increased abundance of Microplastics analog] inhibits the reaction [[Arsenic affects fatty acid metabolic process] which results in increased abundance of Arachidonic Acid], in Intestines (PMID 39603049)
- [Polystyrenes results in increased abundance of Microplastics analog] inhibits the reaction [[Arsenic affects fatty acid metabolic process] which results in increased abundance of Butyric Acid], in Intestines (PMID 39603049)
- [Polystyrenes results in increased abundance of Microplastics analog] inhibits the reaction [[Arsenic affects fatty acid metabolic process] which results in increased abundance of decanoic acid], in Intestines (PMID 39603049)
- [Polystyrenes results in increased abundance of Microplastics analog] inhibits the reaction [[Arsenic affects fatty acid metabolic process] which results in increased abundance of Docosahexaenoic Acids], in Intestines (PMID 39603049)
- [Polystyrenes results in increased abundance of Microplastics analog] inhibits the reaction [[Arsenic affects fatty acid metabolic process] which results in increased abundance of Eicosapentaenoic Acid], in Intestines (PMID 39603049)
- [Polystyrenes results in increased abundance of Microplastics analog] inhibits the reaction [[Arsenic affects fatty acid metabolic process] which results in increased abundance of gamma-Linolenic Acid], in Intestines (PMID 39603049)
- [Polystyrenes results in increased abundance of Microplastics analog] inhibits the reaction [[Arsenic affects fatty acid metabolic process] which results in increased abundance of Linoleic Acid], in Intestines (PMID 39603049)
- [Polystyrenes results in increased abundance of Microplastics analog] inhibits the reaction [[Arsenic affects fatty acid metabolic process] which results in increased abundance of Myristic Acid], in Intestines (PMID 39603049)
- [[Polystyrenes results in increased abundance of Microplastics analog] which co-treated with Arsenic] affects glutathione metabolic process, in Intestines (PMID 39603049)
- [[[Polystyrenes results in increased abundance of Microplastics analog] which co-treated with Arsenic] affects glutathione metabolic process] which results in decreased abundance of Glutathione, in Intestines (PMID 39603049)
- Polystyrenes results in decreased glutathione peroxidase activity, in Gills (PMID 34126101)
- [[Polystyrenes results in increased abundance of Microplastics analog] which co-treated with Arsenic] results in decreased glutathione peroxidase activity, in Intestines (PMID 39603049)
- [[Polystyrenes results in increased abundance of Microplastics analog] which co-treated with Arsenic] results in increased glutathione transferase activity, in Intestines (PMID 39603049)
- Polystyrenes results in increased glutathione transferase activity, in Gills (PMID 34126101)
- [Polystyrenes co-treated with homosalate] results in decreased hatching, in Oocytes (PMID 38381479)
- Polystyrenes results in increased lactate dehydrogenase activity, in Gills (PMID 34126101)
- [Polystyrenes co-treated with homosalate] affects larval development, in Oocytes (PMID 38381479)
- [Microplastics results in increased abundance of Polystyrenes] which results in decreased larval locomotory behavior, in Embryo, Nonmammalian (PMID 39921884)
- Polystyrenes affects lipid catabolic process, in Gills (PMID 34126101)
- [Polystyrenes affects lipid catabolic process] which results in increased abundance of Thiobarbituric Acid Reactive Substances, in Gills (PMID 34126101)
- [Polystyrenes results in increased abundance of Microplastics analog] inhibits the reaction [[Arsenic affects lipid metabolic process] which results in increased abundance of ganosporeric acid A], in Intestines (PMID 39603049)
- [Polystyrenes results in increased abundance of Microplastics analog] promotes the reaction [[Arsenic results in increased lipid oxidation] which results in increased abundance of Malondialdehyde], in Intestines (PMID 39603049)
- [[Polystyrenes results in increased abundance of Microplastics] co-treated with [Cadmium Chloride results in increased abundance of Cadmium]] results in increased lipid oxidation, in Embryo, Nonmammalian (PMID 34968615)
- [[sodium arsenite results in increased abundance of Arsenic] co-treated with [Polystyrenes results in increased abundance of Microplastics analog]] affects locomotory exploration behavior (PMID 38135083)
- [Polystyrenes results in increased abundance of Microplastics analog] which affects metabolic process, in Intestines (PMID 38135083)
- [[Polystyrenes results in increased abundance of Microplastics analog] which affects metabolic process] which results in decreased abundance of Valerates, in Intestines (PMID 38135083)
- [[Polystyrenes results in increased abundance of Microplastics] co-treated with [Polystyrenes results in increased abundance of Microplastics analog]] affects metabolic process, in Intestines (PMID 38135083)
- [[[Polystyrenes results in increased abundance of Microplastics] co-treated with [Polystyrenes results in increased abundance of Microplastics analog]] affects metabolic process] which results in decreased abundance of Acetic Acid, in Intestines (PMID 38135083)
- [[[Polystyrenes results in increased abundance of Microplastics] co-treated with [Polystyrenes results in increased abundance of Microplastics analog]] affects metabolic process] which results in decreased abundance of Butyric Acid, in Intestines (PMID 38135083)
- [[[Polystyrenes results in increased abundance of Microplastics] co-treated with [Polystyrenes results in increased abundance of Microplastics analog]] affects metabolic process] which results in decreased abundance of isobutyric acid, in Intestines (PMID 38135083)
- [[[Polystyrenes results in increased abundance of Microplastics] co-treated with [Polystyrenes results in increased abundance of Microplastics analog]] affects metabolic process] which results in decreased abundance of propionic acid, in Intestines (PMID 38135083)
- [[[Polystyrenes results in increased abundance of Microplastics] co-treated with [Polystyrenes results in increased abundance of Microplastics analog]] affects metabolic process] which results in decreased abundance of Valerates, in Intestines (PMID 38135083)
- [Polystyrenes results in increased abundance of Microplastics analog] promotes the reaction [[sodium arsenite results in increased abundance of Arsenic] which results in decreased mitochondrial DNA replication], in Intestines, Mitochondria (PMID 38135083)
- [Polystyrenes results in increased abundance of Microplastics analog] which results in decreased mitochondrial DNA replication, in Intestines, Mitochondria (PMID 38135083)
- [sodium arsenite results in increased abundance of Arsenic] promotes the reaction [[Polystyrenes results in increased abundance of Microplastics analog] which results in decreased mitochondrial DNA replication], in Intestines, Mitochondria (PMID 38135083)
- [Polystyrenes results in increased abundance of Microplastics analog] promotes the reaction [[sodium arsenite results in increased abundance of Arsenic] which results in decreased monoamine oxidase activity], in Intestines (PMID 38135083)
- [Polystyrenes results in increased abundance of Microplastics analog] promotes the reaction [[[sodium arsenite results in increased abundance of Arsenic] which results in decreased monoamine oxidase activity] which results in decreased activity of MAO protein], in Intestines (PMID 38135083)
- Polystyrenes promotes the reaction [homosalate results in increased negative regulation of male gonad development], in Gonads, Testis (PMID 38381479)
- [[Polystyrenes results in increased abundance of Microplastics] co-treated with [Cadmium Chloride results in increased abundance of Cadmium]] results in increased positive regulation of apoptotic process, in Embryo, Nonmammalian, Esophagus, Vertebral Body (PMID 34968615)
- [Polystyrenes results in increased abundance of Microplastics] which results in increased positive regulation of apoptotic process, in Embryo, Nonmammalian, Esophagus (PMID 34968615)
- [Cadmium Chloride results in increased abundance of Cadmium] promotes the reaction [[Polystyrenes results in increased abundance of Microplastics] which results in increased positive regulation of reactive oxygen species biosynthetic process], in Embryo, Nonmammalian (PMID 34968615)
- [Polystyrenes results in increased abundance of Microplastics] which results in increased positive regulation of reactive oxygen species biosynthetic process, in Embryo, Nonmammalian (PMID 34968615)
- Polystyrenes results in increased reactive oxygen species biosynthetic process, in Brain (PMID 31862285)
- [Polystyrenes results in increased reactive oxygen species biosynthetic process] which results in increased abundance of Reactive Oxygen Species, in Brain (PMID 31862285)
- Polystyrenes affects reactive oxygen species metabolic process, in Gills (PMID 34126101)
- [Polystyrenes affects reactive oxygen species metabolic process] which results in increased abundance of Reactive Oxygen Species, in Gills (PMID 34126101)
- [Polystyrenes results in increased abundance of Microplastics analog] which affects regulation of mitochondrial membrane potential, in Intestines, Mitochondria (PMID 38135083)
- [[sodium arsenite results in increased abundance of Arsenic] co-treated with [Polystyrenes results in increased abundance of Microplastics analog]] affects regulation of mitochondrial membrane potential, in Intestines, Mitochondria (PMID 38135083)
- Polystyrenes promotes the reaction [homosalate affects regulation of oocyte development], in Gonads (PMID 38381479)
- [[Polystyrenes results in increased abundance of Microplastics analog] co-treated with [sodium arsenite results in increased abundance of Arsenic]] affects serotonin metabolic process, in Serum (PMID 38135083)
- [[[Polystyrenes results in increased abundance of Microplastics analog] co-treated with [sodium arsenite results in increased abundance of Arsenic]] affects serotonin metabolic process] which results in decreased abundance of Serotonin, in Serum (PMID 38135083)
- [Polystyrenes results in increased abundance of Microplastics analog] promotes the reaction [[[sodium arsenite results in increased abundance of Arsenic] which affects serotonin metabolic process] which results in decreased abundance of Serotonin], in Brain (PMID 38135083)
- [Polystyrenes results in increased abundance of Microplastics analog] promotes the reaction [[[sodium arsenite results in increased abundance of Arsenic] which affects serotonin metabolic process] which results in decreased abundance of Serotonin], in Intestines (PMID 38135083)
- [Polystyrenes results in increased abundance of Microplastics analog] which affects serotonin metabolic process, in Brain (PMID 38135083)
- [[Polystyrenes results in increased abundance of Microplastics analog] which affects serotonin metabolic process] which results in decreased abundance of Serotonin, in Brain (PMID 38135083)
- [sodium arsenite results in increased abundance of Arsenic] promotes the reaction [[[Polystyrenes results in increased abundance of Microplastics analog] which affects serotonin metabolic process] which results in decreased abundance of Serotonin], in Brain (PMID 38135083)
- Polystyrenes results in decreased superoxide dismutase activity, in Gills (PMID 34126101)
- [[Polystyrenes results in increased abundance of Microplastics analog] which co-treated with Arsenic] results in increased superoxide dismutase activity, in Intestines (PMID 39603049)
- [[sodium arsenite results in increased abundance of Arsenic] co-treated with [Polystyrenes results in increased abundance of Microplastics analog]] results in increased superoxide dismutase activity, in Intestines (PMID 38135083)
- [Microplastics results in increased abundance of Polystyrenes] which results in decreased swimming behavior, in Embryo, Nonmammalian (PMID 39921884)
- [[Polystyrenes results in increased abundance of Microplastics analog] co-treated with [sodium arsenite results in increased abundance of Arsenic]] affects swimming behavior (PMID 38135083)
- [Polystyrenes results in increased abundance of Microplastics analog] promotes the reaction [[sodium arsenite results in increased abundance of Arsenic] which affects swimming behavior] (PMID 38135083)
- [Polystyrenes results in increased abundance of Microplastics analog] which affects swimming behavior (PMID 38135083)
- [sodium arsenite results in increased abundance of Arsenic] promotes the reaction [[Polystyrenes results in increased abundance of Microplastics analog] which affects swimming behavior] (PMID 38135083)
